DVL1 gain-of-function mutation
KEGG variant 1855v1, Homo sapiens
Type: Gain of function
Gene: DVL1  dishevelled segment polarity protein 1

[Variations]
- mutations; OmimVar: 601365

[Networks]
- WNT signaling (nt06505)

[Diseases]
- Robinow syndrome (H00485)

[References]
- Guasto A and Cormier-Daire V. Signaling Pathways in Bone Development and Their Related Skeletal Dysplasia. Int J Mol Sci 22:4321 (2021) PMID:33919228
